Relations of Homo sapiens AS3MT in Comparative Toxicogenomics Database, through Pathway Commons (part 1 of 4)
Gene-to-gene relations here were derived automatically, often by joining two papers through a shared chemical. They need not mean that one gene acts on the other.

AS3MT catalyses a step that follows the step catalysed by AQP7 [PMID 11972053, 22005461, 22868225, 22955273, 25194983, 25325836 and 1 more]; AQP9 [PMID 11972053, 19341753, 22005461, 22868225, 22955273, 25194983 and 2 more]; CTSL [PMID 22005461, 22868225, 22955273, 23968587, 25194983, 25349987]; GSTO1 [PMID 11511179, 12928150, 16407288, 16930657, 22005461, 22868225 and 5 more]; GSTT1 [PMID 22868225, 22955273, 25194983, 25349987, 32650499]; N6AMT1 [PMID 22868225, 22955273, 23665909, 25194983, 25349987]; PNP [PMID 12928150, 19248796, 22005461, 22868225, 22955273, 25194983 and 2 more]; SLC2A1 [PMID 17064664, 22868225, 22955273, 25194983, 25349987]; SLCO1B1 [PMID 16479312, 22005461, 22868225, 22955273, 23970802, 25194983 and 3 more].
AS3MT catalyses a step that precedes the step catalysed by ABCC4 [PMID 22868225, 24845704, 24870404, 25194983, 27659809, 29859237 and 1 more]; GSTO1 [PMID 11511179, 12928150, 15929903, 16407288, 16930657, 22005461 and 2 more]; GSTT1 [PMID 17431481, 22005461, 22868225, 24845704, 32650499]; N6AMT1 [PMID 21193388, 22005461, 22868225, 24845704, 25194983, 25997655 and 2 more].
AS3MT changes the state of AAGAB [PMID 28537708, 32406909]; AAMDC [PMID 28537708, 32406909]; AARS1 [PMID 28537708, 32406909]; AARSD1 [PMID 28537708, 32406909]; AASDHPPT [PMID 28537708, 32406909]; ABCA3 [PMID 28537708, 32406909]; ABCA4 [PMID 28537708, 32406909]; ABCC4 [PMID 28537708, 32406909]; ABHD2 [PMID 28537708, 32406909]; ABI3BP [PMID 28537708, 32406909]; ABL2 [PMID 28537708, 32406909]; ABLIM1 [PMID 28537708, 32406909]; ABLIM3 [PMID 28537708, 32406909]; ABRACL [PMID 28537708, 32406909]; ACACA [PMID 28537708, 32406909]; ACACB [PMID 28537708, 32406909]; ACAP2 [PMID 28537708, 32406909]; ACAT1 [PMID 28537708, 32406909]; ACBD5 [PMID 28537708, 32406909]; ACE2 [PMID 28537708, 32406909]; ACOD1 [PMID 28537708, 32406909]; ACOT7 [PMID 28537708, 32406909]; ACOT9 [PMID 28537708, 32406909]; ACP1 [PMID 28537708, 32406909]; ACSL4 [PMID 28537708, 32406909].
AS3MT changes the state of ACTB [PMID 28537708, 32406909]; ACTL6A [PMID 28537708, 32406909]; ACTN4 [PMID 28537708, 32406909]; ACTR6 [PMID 28537708, 32406909]; ACTR8 [PMID 28537708, 32406909]; ACTRT3 [PMID 28537708, 32406909]; ACVR1 [PMID 28537708, 32406909]; ACYP2 [PMID 28537708, 32406909]; ADAM11 [PMID 28537708, 32406909]; ADAMTS20 [PMID 28537708, 32406909]; ADAMTS6 [PMID 28537708, 32406909]; ADAMTSL3 [PMID 28537708, 32406909]; ADCY7 [PMID 28537708, 32406909]; ADD3 [PMID 28537708, 32406909]; ADGRV1 [PMID 28537708, 32406909]; ADISSP [PMID 28537708, 32406909]; ADK [PMID 28537708, 32406909]; ADM [PMID 28537708, 32406909]; ADM5 [PMID 28537708, 32406909]; ADPRHL1 [PMID 28537708, 32406909]; ADPRM [PMID 28537708, 32406909]; AFAP1 [PMID 28537708, 32406909]; AFDN [PMID 28537708, 32406909]; AFF1 [PMID 28537708, 32406909]; AFF4 [PMID 28537708, 32406909].
AS3MT changes the state of AFG1L [PMID 28537708, 32406909]; AFG2A [PMID 28537708, 32406909]; AGO3 [PMID 28537708, 32406909]; AHCTF1 [PMID 28537708, 32406909]; AHCY [PMID 28537708, 32406909]; AHNAK [PMID 28537708, 32406909]; AHNAK2 [PMID 28537708, 32406909]; AIDA [PMID 28537708, 32406909]; AIG1 [PMID 28537708, 32406909]; AK2 [PMID 28537708, 32406909]; AKAP10 [PMID 28537708, 32406909]; AKAP12 [PMID 28537708, 32406909]; AKAP6 [PMID 28537708, 32406909]; AKIRIN2 [PMID 28537708, 32406909]; ALDH3B1 [PMID 28537708, 32406909]; ALDH7A1 [PMID 28537708, 32406909]; ALDH9A1 [PMID 28537708, 32406909]; ALDOA [PMID 28537708, 32406909]; ALKBH7 [PMID 28537708, 32406909]; ALMS1 [PMID 28537708, 32406909]; ALPK1 [PMID 28537708, 32406909]; AMMECR1 [PMID 28537708, 32406909]; AMN1 [PMID 28537708, 32406909]; AMOTL1 [PMID 28537708, 32406909]; AMOTL2 [PMID 28537708, 32406909].
AS3MT changes the state of AMZ2 [PMID 28537708, 32406909]; ANAPC1 [PMID 28537708, 32406909]; ANKDD1A [PMID 28537708, 32406909]; ANKEF1 [PMID 28537708, 32406909]; ANKFY1 [PMID 28537708, 32406909]; ANKIB1 [PMID 28537708, 32406909]; ANKRD13C [PMID 28537708, 32406909]; ANKRD28 [PMID 28537708, 32406909]; ANKRD36 [PMID 28537708, 32406909]; ANKRD36B [PMID 28537708, 32406909]; ANKRD50 [PMID 28537708, 32406909]; ANKRD52 [PMID 28537708, 32406909]; ANKS1A [PMID 28537708, 32406909]; ANLN [PMID 28537708, 32406909]; ANO6 [PMID 28537708, 32406909]; ANPEP [PMID 28537708, 32406909]; ANXA4 [PMID 28537708, 32406909]; AP1G1 [PMID 28537708, 32406909]; AP2B1 [PMID 28537708, 32406909]; AP2S1 [PMID 28537708, 32406909]; AP3S1 [PMID 28537708, 32406909]; AP4E1 [PMID 28537708, 32406909]; APBB2 [PMID 28537708, 32406909]; APC [PMID 28537708, 32406909]; APEX1 [PMID 28537708, 32406909].
AS3MT changes the state of APOBEC3B [PMID 28537708, 32406909]; APOL2 [PMID 28537708, 32406909]; APOL6 [PMID 28537708, 32406909]; APP [PMID 21440049, 22868225, 24845704, 32650499]; APRT [PMID 28537708, 32406909]; APTX [PMID 28537708, 32406909]; AQR [PMID 28537708, 32406909]; AR [PMID 28537708, 32406909]; ARAP2 [PMID 28537708, 32406909]; ARF3 [PMID 28537708, 32406909]; ARF5 [PMID 28537708, 32406909]; ARFGEF1 [PMID 28537708, 32406909]; ARFGEF2 [PMID 28537708, 32406909]; ARFIP1 [PMID 28537708, 32406909]; ARHGAP11A [PMID 28537708, 32406909]; ARHGAP17 [PMID 28537708, 32406909]; ARHGAP21 [PMID 28537708, 32406909]; ARHGAP26 [PMID 28537708, 32406909]; ARHGAP27P1 [PMID 28537708, 32406909]; ARHGAP29 [PMID 28537708, 32406909]; ARHGAP31 [PMID 28537708, 32406909]; ARHGAP35 [PMID 28537708, 32406909]; ARHGDIB [PMID 28537708, 32406909]; ARHGEF12 [PMID 28537708, 32406909]; ARHGEF28 [PMID 28537708, 32406909].
AS3MT changes the state of ARHGEF6 [PMID 28537708, 32406909]; ARHGEF7 [PMID 28537708, 32406909]; ARID1B [PMID 28537708, 32406909]; ARID5B [PMID 28537708, 32406909]; ARIH1 [PMID 28537708, 32406909]; ARL14EPL [PMID 28537708, 32406909]; ARL3 [PMID 28537708, 32406909]; ARL4D [PMID 28537708, 32406909]; ARL6IP1 [PMID 28537708, 32406909]; ARL6IP6 [PMID 28537708, 32406909]; ARPC3 [PMID 28537708, 32406909]; ARPC5L [PMID 28537708, 32406909]; ASAP1 [PMID 28537708, 32406909]; ASAP2 [PMID 28537708, 32406909]; ASB3 [PMID 28537708, 32406909]; ASB9 [PMID 28537708, 32406909]; ASCC3 [PMID 28537708, 32406909]; ASF1B [PMID 28537708, 32406909]; ASRGL1 [PMID 28537708, 32406909]; ATAD1 [PMID 28537708, 32406909]; ATAD2 [PMID 28537708, 32406909]; ATE1 [PMID 28537708, 32406909]; ATF4 [PMID 28537708, 32406909]; ATF6 [PMID 22959463, 28537708]; ATF7IP [PMID 28537708, 32406909].
AS3MT changes the state of ATG12 [PMID 28537708, 32406909]; ATG2B [PMID 28537708, 32406909]; ATG4C [PMID 28537708, 32406909]; ATIC [PMID 28537708, 32406909]; ATM [PMID 28537708, 32406909]; ATOX1 [PMID 28537708, 32406909]; ATP11A [PMID 28537708, 32406909]; ATP11C [PMID 28537708, 32406909]; ATP2B4 [PMID 28537708, 32406909]; ATP2C1 [PMID 28537708, 32406909]; ATP5F1C [PMID 28537708, 32406909]; ATP5F1E [PMID 28537708, 32406909]; ATP5IF1 [PMID 28537708, 32406909]; ATP5MC1 [PMID 28537708, 32406909]; ATP5MC2 [PMID 28537708, 32406909]; ATP5MC3 [PMID 28537708, 32406909]; ATP5ME [PMID 28537708, 32406909]; ATP5MG [PMID 28537708, 32406909]; ATP5MJ [PMID 28537708, 32406909]; ATP5MK [PMID 28537708, 32406909]; ATP5PB [PMID 28537708, 32406909]; ATP5PD [PMID 28537708, 32406909]; ATP5PO [PMID 28537708, 32406909]; ATP6V0C [PMID 28537708, 32406909]; ATP6V1D [PMID 28537708, 32406909].
AS3MT changes the state of ATP6V1E1 [PMID 28537708, 32406909]; ATP6V1F [PMID 28537708, 32406909]; ATP8B2 [PMID 28537708, 32406909]; ATP9A [PMID 28537708, 32406909]; ATP9B [PMID 28537708, 32406909]; ATRAID [PMID 28537708, 32406909]; ATRN [PMID 28537708, 32406909]; ATXN10 [PMID 28537708, 32406909]; ATXN1L [PMID 28537708, 32406909]; AURKAIP1 [PMID 28537708, 32406909]; AURKB [PMID 28537708, 32406909]; AVEN [PMID 28537708, 32406909]; AXL [PMID 28537708, 32406909]; AZIN1 [PMID 28537708, 32406909]; B4GALT3 [PMID 28537708, 32406909]; BACH1 [PMID 18550526, 28537708, 32406909]; BAG2 [PMID 28537708, 32406909]; BAHCC1 [PMID 28537708, 32406909]; BAMBI [PMID 28537708, 32406909]; BANF1 [PMID 28537708, 32406909]; BANK1 [PMID 28537708, 32406909]; BAX [PMID 28537708, 32406909]; BCAS2 [PMID 28537708, 32406909]; BCL9 [PMID 28537708, 32406909]; BCLAF1 [PMID 28537708, 32406909].
AS3MT changes the state of BCOR [PMID 28537708, 32406909]; BCR [PMID 28537708, 32406909]; BCS1L [PMID 28537708, 32406909]; BET1 [PMID 28537708, 32406909]; BICC1 [PMID 28537708, 32406909]; BICRAL [PMID 28537708, 32406909]; BID [PMID 20045430, 25194983, 29859237]; BIRC5 [PMID 28537708, 32406909]; BIRC6 [PMID 28537708, 32406909]; BLM [PMID 28537708, 32406909]; BLOC1S1 [PMID 28537708, 32406909]; BLOC1S3 [PMID 28537708, 32406909]; BLTP1 [PMID 28537708, 32406909]; BLTP3A [PMID 28537708, 32406909]; BLTP3B [PMID 28537708, 32406909]; BMPR2 [PMID 28537708, 32406909]; BMS1P4 [PMID 28537708, 32406909]; BMT2 [PMID 28537708, 32406909]; BNC1 [PMID 28537708, 32406909]; BNIP3 [PMID 28537708, 32406909]; BOD1L1 [PMID 28537708, 32406909]; BOLA3 [PMID 28537708, 32406909]; BPGM [PMID 28537708, 32406909]; BPTF [PMID 28537708, 32406909]; BRCA2 [PMID 28537708, 32406909].
AS3MT changes the state of BRD1 [PMID 28537708, 32406909]; BRD8 [PMID 28537708, 32406909]; BRPF3 [PMID 28537708, 32406909]; BRWD3 [PMID 28537708, 32406909]; BST2 [PMID 28537708, 32406909]; BTAF1 [PMID 28537708, 32406909]; BTBD10 [PMID 28537708, 32406909]; BTBD3 [PMID 28537708, 32406909]; BTF3 [PMID 28537708, 32406909]; BTF3L4 [PMID 28537708, 32406909]; BTG1 [PMID 28537708, 32406909]; BUB1B [PMID 28537708, 32406909]; BUB3 [PMID 28537708, 32406909]; BUD23 [PMID 28537708, 32406909]; C3 [PMID 28537708, 32406909]; CAB39 [PMID 28537708, 32406909]; CAB39L [PMID 28537708, 32406909]; CACNA1A [PMID 28537708, 32406909]; CACYBP [PMID 28537708, 32406909]; CALCOCO1 [PMID 28537708, 32406909]; CALM1 [PMID 28537708, 32406909]; CAMK2G [PMID 28537708, 32406909]; CAMSAP2 [PMID 28537708, 32406909]; CAPN2 [PMID 28537708, 32406909]; CAPNS1 [PMID 28537708, 32406909].
AS3MT changes the state of CAPRIN1 [PMID 28537708, 32406909]; CAPZA1 [PMID 28537708, 32406909]; CARHSP1 [PMID 28537708, 32406909]; CASK [PMID 28537708, 32406909]; CASP3 [PMID 14674888, 17553788, 20083129, 22387748, 22868225, 22955273 and 9 more]; CASP6 [PMID 21912678, 22868225, 24845704, 32650499]; CASP7 [PMID 22387748, 28537708]; CASP9 [PMID 17553788, 22387748, 28537708]; CAST [PMID 28537708, 32406909]; CATSPERZ [PMID 28537708, 32406909]; CAV1 [PMID 28537708, 32406909]; CAVIN4 [PMID 28537708, 32406909]; CBFB [PMID 28537708, 32406909]; CBL [PMID 28537708, 32406909]; CBLB [PMID 28537708, 32406909]; CBLL1 [PMID 28537708, 32406909]; CBR1 [PMID 28537708, 32406909]; CBS [PMID 28537708, 32406909]; CBX7 [PMID 28537708, 32406909]; CBY1 [PMID 28537708, 32406909]; CCDC115 [PMID 28537708, 32406909]; CCDC117 [PMID 28537708, 32406909]; CCDC127 [PMID 28537708, 32406909]; CCDC167 [PMID 28537708, 32406909]; CCDC169 [PMID 28537708, 32406909].
AS3MT changes the state of CCDC28A [PMID 28537708, 32406909]; CCDC34 [PMID 28537708, 32406909]; CCDC43 [PMID 28537708, 32406909]; CCDC59 [PMID 28537708, 32406909]; CCDC69 [PMID 28537708, 32406909]; CCDC90B [PMID 28537708, 32406909]; CCDC93 [PMID 28537708, 32406909]; CCL26 [PMID 28537708, 32406909]; CCN1 [PMID 37682722]; CCNA2 [PMID 28537708, 32406909]; CCNB2 [PMID 28537708, 32406909]; CCND3 [PMID 28537708, 32406909]; CCNDBP1 [PMID 28537708, 32406909]; CCNH [PMID 28537708, 32406909]; CCNYL2 [PMID 28537708, 32406909]; CCP110 [PMID 28537708, 32406909]; CCSAP [PMID 28537708, 32406909]; CCSER2 [PMID 28537708, 32406909]; CCT2 [PMID 28537708, 32406909]; CCT4 [PMID 28537708, 32406909]; CCT5 [PMID 28537708, 32406909]; CCT7 [PMID 28537708, 32406909]; CCT8 [PMID 28537708, 32406909]; CD24 [PMID 28537708, 32406909]; CD2AP [PMID 28537708, 32406909].
AS3MT changes the state of CDA [PMID 28537708, 32406909]; CDAN1 [PMID 28537708, 32406909]; CDC14A [PMID 28537708, 32406909]; CDC14B [PMID 28537708, 32406909]; CDC20 [PMID 28537708, 32406909]; CDC42 [PMID 28537708, 32406909]; CDC42BPA [PMID 28537708, 32406909]; CDC42BPB [PMID 28537708, 32406909]; CDC42EP3 [PMID 28537708, 32406909]; CDC42EP4 [PMID 28537708, 32406909]; CDC45 [PMID 28537708, 32406909]; CDCA2 [PMID 28537708, 32406909]; CDCA5 [PMID 28537708, 32406909]; CDCA8 [PMID 28537708, 32406909]; CDH1 [PMID 28537708, 31773452]; CDH8 [PMID 28537708, 32406909]; CDK12 [PMID 28537708, 32406909]; CDK14 [PMID 28537708, 32406909]; CDK17 [PMID 28537708, 32406909]; CDK2AP1 [PMID 28537708, 32406909]; CDK2AP2 [PMID 28537708, 32406909]; CDK5 [PMID 28537708, 32406909]; CDK5R1 [PMID 18242949, 28537708]; CDK5RAP2 [PMID 28537708, 32406909]; CDK6 [PMID 28537708, 32406909].
AS3MT changes the state of CDK9 [PMID 28537708, 32406909]; CDKL5 [PMID 28537708, 32406909]; CDKN1A [PMID 28537708, 32406909]; CDKN2A [PMID 23073540, 28537708, 32406909]; CDKN2AIPNL [PMID 28537708, 32406909]; CDKN2C [PMID 28537708, 32406909]; CDKN3 [PMID 28537708, 32406909]; CEBPB [PMID 16008523, 28537708]; CEBPG [PMID 28537708, 32406909]; CELSR1 [PMID 28537708, 32406909]; CENPA [PMID 28537708, 32406909]; CENPE [PMID 28537708, 32406909]; CENPF [PMID 28537708, 32406909]; CENPH [PMID 28537708, 32406909]; CENPL [PMID 28537708, 32406909]; CENPW [PMID 28537708, 32406909]; CEP112 [PMID 28537708, 32406909]; CEP120 [PMID 28537708, 32406909]; CEP135 [PMID 28537708, 32406909]; CEP152 [PMID 28537708, 32406909]; CEP170 [PMID 28537708, 32406909]; CEP192 [PMID 28537708, 32406909]; CEP20 [PMID 28537708, 32406909]; CEP250 [PMID 28537708, 32406909]; CEP350 [PMID 28537708, 32406909].
AS3MT changes the state of CEP44 [PMID 28537708, 32406909]; CEP83 [PMID 28537708, 32406909]; CEP97 [PMID 28537708, 32406909]; CERK [PMID 28537708, 32406909]; CERS6 [PMID 28537708, 32406909]; CERT1 [PMID 28537708, 32406909]; CETN2 [PMID 28537708, 32406909]; CETN3 [PMID 28537708, 32406909]; CFAP20 [PMID 28537708, 32406909]; CFAP97 [PMID 28537708, 32406909]; CGNL1 [PMID 28537708, 32406909]; CGRRF1 [PMID 28537708, 32406909]; CH25H [PMID 28537708, 32406909]; CHAC1 [PMID 28537708, 32406909]; CHASERR [PMID 28537708, 32406909]; CHCHD1 [PMID 28537708, 32406909]; CHCHD2 [PMID 28537708, 32406909]; CHCHD3 [PMID 28537708, 32406909]; CHCHD4 [PMID 28537708, 32406909]; CHCHD5 [PMID 28537708, 32406909]; CHD2 [PMID 28537708, 32406909]; CHD3 [PMID 28537708, 32406909]; CHD6 [PMID 28537708, 32406909]; CHD8 [PMID 28537708, 32406909]; CHD9 [PMID 28537708, 32406909].
AS3MT changes the state of CHFR [PMID 28537708, 32406909]; CHM [PMID 28537708, 32406909]; CHMP5 [PMID 28537708, 32406909]; CHN1 [PMID 28537708, 32406909]; CHORDC1 [PMID 28537708, 32406909]; CHP1 [PMID 28537708, 32406909]; CHRDL1 [PMID 28537708, 32406909]; CHST11 [PMID 28537708, 32406909]; CHTF18 [PMID 28537708, 32406909]; CHUK [PMID 28537708, 33097607]; CIAO2A [PMID 28537708, 32406909]; CIAO2B [PMID 28537708, 32406909]; CIART [PMID 28537708, 32406909]; CIR1 [PMID 28537708, 32406909]; CIT [PMID 28537708, 32406909]; CITED2 [PMID 28537708, 32406909]; CKAP2L [PMID 28537708, 32406909]; CKAP5 [PMID 28537708, 32406909]; CKLF [PMID 28537708, 32406909]; CKS1B [PMID 28537708, 32406909]; CKS2 [PMID 28537708, 32406909]; CLASP1 [PMID 28537708, 32406909]; CLASP2 [PMID 28537708, 32406909]; CLDN14 [PMID 28537708, 32406909]; CLDN3 [PMID 28537708, 32406909].
AS3MT changes the state of CLEC11A [PMID 28537708, 32406909]; CLEC2B [PMID 28537708, 32406909]; CLIC1 [PMID 28537708, 32406909]; CLIC4 [PMID 28537708, 32406909]; CLIP1 [PMID 28537708, 32406909]; CLIP2 [PMID 28537708, 32406909]; CLNS1A [PMID 28537708, 32406909]; CLPP [PMID 28537708, 32406909]; CLPX [PMID 28537708, 32406909]; CLTA [PMID 28537708, 32406909]; CLTB [PMID 28537708, 32406909]; CLTC [PMID 28537708, 32406909]; CLTRN [PMID 28537708, 32406909]; CMC1 [PMID 28537708, 32406909]; CMSS1 [PMID 28537708, 32406909]; CNBP [PMID 28537708, 32406909]; CNIH4 [PMID 28537708, 32406909]; CNKSR3 [PMID 28537708, 32406909]; CNOT1 [PMID 28537708, 32406909]; CNOT2 [PMID 28537708, 32406909]; CNOT6 [PMID 28537708, 32406909]; CNOT9 [PMID 28537708, 32406909]; CNRIP1 [PMID 28537708, 32406909]; CNST [PMID 28537708, 32406909]; COA1 [PMID 28537708, 32406909].
AS3MT changes the state of COA4 [PMID 28537708, 32406909]; COA8 [PMID 28537708, 32406909]; COG2 [PMID 28537708, 32406909]; COG3 [PMID 28537708, 32406909]; COG6 [PMID 28537708, 32406909]; COL12A1 [PMID 28537708, 32406909]; COL27A1 [PMID 28537708, 32406909]; COL3A1 [PMID 28537708, 32406909]; COL4A1 [PMID 28537708, 32406909]; COL5A1 [PMID 28537708, 32406909]; COL5A2 [PMID 28537708, 32406909]; COL6A3 [PMID 28537708, 32406909]; COMMD1 [PMID 28537708, 32406909]; COMMD10 [PMID 28537708, 32406909]; COMMD4 [PMID 28537708, 32406909]; COMMD6 [PMID 28537708, 32406909]; COMMD9 [PMID 28537708, 32406909]; COPB1 [PMID 28537708, 32406909]; COPRS [PMID 28537708, 32406909]; COPS4 [PMID 28537708, 32406909]; COPS6 [PMID 28537708, 32406909]; COPS8 [PMID 28537708, 32406909]; COPS9 [PMID 28537708, 32406909]; COPZ1 [PMID 28537708, 32406909]; COQ10B [PMID 28537708, 32406909].
AS3MT changes the state of COQ2 [PMID 28537708, 32406909]; COQ3 [PMID 28537708, 32406909]; COQ5 [PMID 28537708, 32406909]; COTL1 [PMID 28537708, 32406909]; COX14 [PMID 28537708, 32406909]; COX16 [PMID 28537708, 32406909]; COX4I1 [PMID 28537708, 32406909]; COX5A [PMID 28537708, 32406909]; COX5B [PMID 28537708, 32406909]; COX6A1 [PMID 28537708, 32406909]; COX6B1 [PMID 28537708, 32406909]; COX6C [PMID 28537708, 32406909]; COX7A2 [PMID 28537708, 32406909]; COX7A2L [PMID 28537708, 32406909]; COX7B [PMID 28537708, 32406909]; COX7C [PMID 28537708, 32406909]; COX8A [PMID 28537708, 32406909]; CPEB2 [PMID 28537708, 32406909]; CPEB3 [PMID 28537708, 32406909]; CPEB4 [PMID 28537708, 32406909]; CPLANE1 [PMID 28537708, 32406909]; CPS1 [PMID 28537708, 32406909]; CPSF1 [PMID 28537708, 32406909]; CPSF2 [PMID 28537708, 32406909]; CPSF3 [PMID 28537708, 32406909].
AS3MT changes the state of CRAMP1 [PMID 28537708, 32406909]; CREB1 [PMID 28537708, 32406909]; CREB3L2 [PMID 28537708, 32406909]; CREB5 [PMID 28537708, 32406909]; CREBBP [PMID 20199942, 28537708, 32406909, 33097607]; CREBRF [PMID 28537708, 32406909]; CRIP2 [PMID 28537708, 32406909]; CRIPT [PMID 28537708, 32406909]; CRYL1 [PMID 28537708, 32406909]; CRYZL1 [PMID 28537708, 32406909]; CSE1L [PMID 28537708, 32406909]; CSNK1E [PMID 28537708, 29109149]; CSNK1G3 [PMID 28537708, 32406909]; CSNK2B [PMID 28537708, 32406909]; CSRNP3 [PMID 28537708, 32406909]; CSRP2 [PMID 28537708, 32406909]; CSTF1 [PMID 28537708, 32406909]; CTBP2 [PMID 28537708, 32406909]; CTCF [PMID 28537708, 32406909]; CTDSPL2 [PMID 28537708, 32406909]; CTNNB1 [PMID 28537708, 32406909]; CTTNBP2NL [PMID 28537708, 32406909]; CUEDC2 [PMID 28537708, 32406909]; CUL2 [PMID 28537708, 32406909]; CUL3 [PMID 18417180, 25194983, 28537708, 29859237, 32406909].
AS3MT changes the state of CUL5 [PMID 28537708, 32406909]; CUL9 [PMID 28537708, 32406909]; CUX1 [PMID 28537708, 32406909]; CWC22 [PMID 28537708, 32406909]; CWC27 [PMID 28537708, 32406909]; CWF19L1 [PMID 28537708, 32406909]; CXCL8 [PMID 22015448, 22868225, 22955273, 24140498, 25194983, 25349987 and 3 more]; CYC1 [PMID 28537708, 32406909]; CYCS [PMID 17553788, 28537708]; CYFIP1 [PMID 28537708, 32406909]; CYP26B1 [PMID 28537708, 32406909]; CYSTM1 [PMID 28537708, 32406909]; CYTH3 [PMID 28537708, 32406909]; CYTOR [PMID 28537708, 32406909]; DAAM1 [PMID 28537708, 32406909]; DANCR [PMID 28537708, 32406909]; DAPK1 [PMID 28537708, 30177839]; DARS1-AS1 [PMID 28537708, 32406909]; DBF4 [PMID 28537708, 32406909]; DBI [PMID 28537708, 32406909]; DBT [PMID 28537708, 32406909]; DCAKD [PMID 28537708, 32406909]; DCK [PMID 28537708, 32406909]; DCP2 [PMID 28537708, 32406909]; DCTN3 [PMID 28537708, 32406909].
AS3MT changes the state of DCTN5 [PMID 28537708, 32406909]; DCTPP1 [PMID 28537708, 32406909]; DCUN1D5 [PMID 28537708, 32406909]; DDHD1 [PMID 28537708, 32406909]; DDIT3 [PMID 28537708, 32406909]; DDIT4 [PMID 16008523, 28537708]; DDT [PMID 28537708, 32406909]; DDX1 [PMID 28537708, 32406909]; DDX17 [PMID 28537708, 32406909]; DDX3X [PMID 28537708, 32406909]; DDX42 [PMID 28537708, 32406909]; DDX5 [PMID 28537708, 32406909]; DDX60 [PMID 28537708, 32406909]; DDX60L [PMID 28537708, 32406909]; DECR1 [PMID 28537708, 32406909]; DENND5A [PMID 28537708, 32406909]; DERA [PMID 28537708, 32406909]; DFFA [PMID 28537708, 32406909]; DGKA [PMID 28537708, 32406909]; DGKH [PMID 28537708, 32406909]; DGUOK [PMID 28537708, 32406909]; DHRS2 [PMID 28537708, 32406909]; DHX15 [PMID 28537708, 32406909]; DIABLO [PMID 28537708, 32406909]; DIAPH2 [PMID 28537708, 32406909].
AS3MT changes the state of DICER1 [PMID 28537708, 32406909]; DIP2A [PMID 28537708, 32406909]; DIP2B [PMID 28537708, 32406909]; DLAT [PMID 28537708, 32406909]; DLG1 [PMID 28537708, 32406909]; DLG5 [PMID 28537708, 32406909]; DLGAP1-AS2 [PMID 28537708, 32406909]; DLST [PMID 28537708, 32406909]; DMAC1 [PMID 28537708, 32406909]; DMAC2 [PMID 28537708, 32406909]; DMD [PMID 28537708, 32406909]; DNA2 [PMID 28537708, 32406909]; DNAAF10 [PMID 28537708, 32406909]; DNAH1 [PMID 28537708, 32406909]; DNAJB1 [PMID 28537708, 32406909]; DNAJB14 [PMID 28537708, 32406909]; DNAJC13 [PMID 28537708, 32406909]; DNAL1 [PMID 28537708, 32406909]; DNM2 [PMID 28537708, 32406909]; DNMBP [PMID 28537708, 32406909]; DNMT3B [PMID 28537708, 32406909]; DOCK1 [PMID 28537708, 32406909]; DOCK10 [PMID 28537708, 32406909]; DOCK11 [PMID 28537708, 32406909]; DOCK4 [PMID 28537708, 32406909].
AS3MT changes the state of DOCK5 [PMID 28537708, 32406909]; DOCK6 [PMID 28537708, 32406909]; DOCK7 [PMID 28537708, 32406909]; DOCK9 [PMID 28537708, 32406909]; DOP1B [PMID 28537708, 32406909]; DPCD [PMID 28537708, 32406909]; DPP8 [PMID 28537708, 32406909]; DPP9 [PMID 28537708, 32406909]; DPY19L4 [PMID 28537708, 32406909]; DPY30 [PMID 28537708, 32406909]; DRG1 [PMID 28537708, 32406909]; DROSHA [PMID 28537708, 32406909]; DST [PMID 28537708, 32406909]; DSTN [PMID 28537708, 32406909]; DSTYK [PMID 28537708, 32406909]; DTD1 [PMID 28537708, 32406909]; DTWD1 [PMID 28537708, 32406909]; DTYMK [PMID 28537708, 32406909]; DUSP1 [PMID 28537708, 32406909]; DUT [PMID 28537708, 32406909]; DYNC1H1 [PMID 28537708, 32406909]; DYNC1LI1 [PMID 28537708, 32406909]; DYNC1LI2 [PMID 28537708, 32406909]; DYNLL1 [PMID 28537708, 32406909]; DYNLRB1 [PMID 28537708, 32406909].
AS3MT changes the state of DYRK1A [PMID 28537708, 32406909]; DYRK2 [PMID 28537708, 32406909]; DYSF [PMID 28537708, 32406909]; DZIP1L [PMID 28537708, 32406909]; E2F7 [PMID 28537708, 32406909]; E2F8 [PMID 28537708, 32406909]; EBP [PMID 28537708, 32406909]; ECHS1 [PMID 28537708, 32406909]; ECI2 [PMID 28537708, 32406909]; ECPAS [PMID 28537708, 32406909]; ECT2 [PMID 28537708, 32406909]; EEA1 [PMID 28537708, 32406909]; EEF1A1 [PMID 28537708, 32406909]; EEF1B2 [PMID 28537708, 32406909]; EEF1G [PMID 28537708, 32406909]; EEIG1 [PMID 28537708, 32406909]; EFEMP1 [PMID 22872678, 28537708]; EFHD2 [PMID 28537708, 32406909]; EFR3A [PMID 28537708, 32406909]; EGF [PMID 28537708, 31773452]; EGFR [PMID 28537708, 32406909]; EGR1 [PMID 28537708, 32406909]; EHMT1 [PMID 28537708, 32406909]; EIF1 [PMID 28537708, 32406909]; EIF1AY [PMID 28537708, 32406909].
AS3MT changes the state of EIF1B [PMID 28537708, 32406909]; EIF2AK2 [PMID 28537708, 32406909]; EIF2D [PMID 28537708, 32406909]; EIF2S1 [PMID 28537708, 32406909]; EIF2S2 [PMID 28537708, 32406909]; EIF3A [PMID 28537708, 32406909]; EIF3E [PMID 28537708, 32406909]; EIF3F [PMID 28537708, 32406909]; EIF3G [PMID 28537708, 32406909]; EIF3I [PMID 28537708, 32406909]; EIF3K [PMID 28537708, 32406909]; EIF3L [PMID 28537708, 32406909]; EIF3M [PMID 28537708, 32406909]; EIF4E [PMID 12781867, 28537708]; EIF4E3 [PMID 28537708, 32406909]; EIF4EBP1 [PMID 28537708, 32406909]; EIF4G1 [PMID 12781867, 28537708, 32406909]; EIF4G3 [PMID 28537708, 32406909]; EIF4H [PMID 28537708, 32406909]; EIF5A [PMID 28537708, 32406909]; EIF6 [PMID 28537708, 32406909]; EIPR1 [PMID 28537708, 32406909]; ELF1 [PMID 28537708, 32406909]; ELK1 [PMID 16008523, 28537708]; ELK3 [PMID 28537708, 32406909].
AS3MT changes the state of ELL2 [PMID 28537708, 32406909]; ELOB [PMID 28537708, 32406909]; ELOC [PMID 28537708, 32406909]; EMC2 [PMID 28537708, 32406909]; EMC7 [PMID 28537708, 32406909]; EMD [PMID 28537708, 32406909]; EMG1 [PMID 28537708, 32406909]; EML1 [PMID 28537708, 32406909]; EMP2 [PMID 28537708, 32406909]; EMSY [PMID 28537708, 32406909]; ENAH [PMID 28537708, 32406909]; ENO1 [PMID 28537708, 32406909]; ENSA [PMID 28537708, 32406909]; ENY2 [PMID 28537708, 32406909]; EP300 [PMID 21447609, 24632381, 28537708, 32406909, 33097607]; EP400 [PMID 28537708, 32406909]; EPB41L3 [PMID 28537708, 32406909]; EPB41L4A-AS1 [PMID 28537708, 32406909]; EPB41L5 [PMID 28537708, 32406909]; EPC2 [PMID 28537708, 32406909]; EPCIP [PMID 28537708, 32406909]; EPG5 [PMID 28537708, 32406909]; EPHA4 [PMID 28537708, 32406909]; EPRS1 [PMID 28537708, 32406909]; ERAL1 [PMID 28537708, 32406909].
AS3MT changes the state of ERC1 [PMID 28537708, 32406909]; ERCC6 [PMID 28537708, 32406909]; ERCC6L [PMID 28537708, 32406909]; ERG28 [PMID 28537708, 32406909]; ERH [PMID 28537708, 32406909]; ERI3 [PMID 28537708, 32406909]; ERMP1 [PMID 28537708, 32406909]; ERN1 [PMID 28537708, 32406909]; ERP29 [PMID 28537708, 32406909]; ESCO1 [PMID 28537708, 32406909]; ESCO2 [PMID 28537708, 32406909]; ESD [PMID 28537708, 32406909]; ESPL1 [PMID 28537708, 32406909]; ESR1 [PMID 11014213, 15963345, 28537708]; ESYT1 [PMID 28537708, 32406909]; ETFA [PMID 28537708, 32406909]; ETFB [PMID 28537708, 32406909]; ETS1 [PMID 28537708, 30177839]; ETS2 [PMID 28537708, 32406909]; ETV1 [PMID 28537708, 32406909]; ETV3 [PMID 28537708, 32406909]; ETV5 [PMID 28537708, 32406909]; EVA1A [PMID 28537708, 32406909]; EVA1B [PMID 28537708, 32406909]; EVC [PMID 28537708, 32406909].